MNXR195681: 4-coumarate--CoA ligase

Reaction: diphosphate + cinnamoyl-CoA + AMP = cinnamate + 4 H(+) + ATP + CoA
Mass and charge balanced.
EC numbers: 6.2.1.12 (4-coumarate--CoA ligase)

The same reaction in each source database:
- SABIO-RK 12839: ATP + Coenzyme A + Cinnamic acid = Diphosphate + AMP + Cinnamoyl-CoA
